Protein: ESCO2 (establishment of sister chromatid cohesion N-acetyltransferase 2)
Species: Homo sapiens
Database: PhosphoSitePlus regulatory sites
Protein type: ACETYLTRANSFERASE; Acetyltransferase; DNA replication; EC 2.3.1.-
UniProt: Q56NI9

Modified sites with a known effect (2):
- S196 phosphorylation: SNAPRVLsQKIKPQV | function: molecular association, regulation; intracellular localization | process: carcinogenesis, induced; DNA repair, induced | protein binding: MDC1 (induced) | PMID 37377435
- T233 phosphorylation: NEPSLGRtQKSKSEV | function: molecular association, regulation; intracellular localization | process: carcinogenesis, induced; DNA repair, induced | protein binding: MDC1 (induced) | PMID 37377435
